Pathway figure: Physiological and broadly targeted metabolomic analyses of barley (Hordeum vulgare L.) in response to low-temperature stress
Paper: Physiological and broadly targeted metabolomic analyses of barley (Hordeum vulgare L.) in response to low-temperature stress. Mingzhai Yu, et al. BMC Genomics. 2025;26(NA). PMC12210896, F8

Caption: Analysis of linoleic acid metabolic pathway under low-temperature stress in barley
